L-methionyl-L-alanine + H2O = L-methionine + L-alanine
Rhea reaction RHEA:37331

Left side:
- L-methionyl-L-alanine [Met-Ala zwitterion]: CHEBI:74394; formula C8H16N2O3S, charge 0; SMILES CSCC[C@H]([NH3+])C(=O)N[C@@H](C)C(=O)[O-]
- H2O [water]: CHEBI:15377; formula H2O, charge 0; SMILES O
Right side:
- L-methionine [L-methionine zwitterion]: CHEBI:57844; formula C5H11NO2S, charge 0; SMILES CSCC[C@H]([NH3+])C(=O)[O-]
- L-alanine [L-alanine zwitterion]: CHEBI:57972; formula C3H7NO2, charge 0; SMILES C[C@H]([NH3+])C(=O)[O-]
Reaction SMILES (left to right): CSCC[C@H]([NH3+])C(=O)N[C@@H](C)C(=O)[O-].[H]O[H]>>CSCC[C@H]([NH3+])C(=O)[O-].C[C@H]([NH3+])C(=O)[O-]
Status: approved, chemically balanced.
Cross-references: MetaCyc RXN0-6985
